# C1x-C1y:*-C6a:C5x+O2x-C1y+O2x; C5x-C1y:*-*:C1x+C1y+O5x-C1y+C1y+O1a
KEGG reaction class RC01812 (atom-type changes at the reaction centre, the different atoms and the matched atoms)

[Substrate-product pairs]
* UDP-glucuronate / UDP-L-Ara4O
* dTDP-D-glucuronate / dTDP-4-oxo-alpha-D-xylose

[Reactions]
* UDP-glucuronate + NAD+ <=> UDP-L-Ara4O + CO2 + NADH + H+ (R07658)
* dTDP-D-glucuronate + NAD+ <=> dTDP-4-oxo-alpha-D-xylose + CO2 + NADH + H+ (R11472)
